Glycogen biosynthesis in Cereibacter sphaeroides (strain ATCC 17025 / ATH 2.4.3) (Rhodobacter sphaeroides)

Class: Glycan biosynthesis

Member: Glycogen synthase, gene glgA (Rsph17025_1135), UniProt A4WRM2, EC 2.4.1.21
  [(1->4)-alpha-D-glucosyl](n) + ADP-alpha-D-glucose = [(1->4)-alpha-D-glucosyl](n+1) + ADP + H(+) [RHEA:18189]
  Evidence for the pathway: by sequence model
Member: Glucose-1-phosphate adenylyltransferase, gene glgC (Rsph17025_1134), UniProt A4WRM1, EC 2.7.7.27
  alpha-D-glucose 1-phosphate + ATP + H(+) = ADP-alpha-D-glucose + diphosphate [RHEA:12120]
  Evidence for the pathway: by sequence model
